Mapkap1: innate immunity interactions
Curated in InnateDB. Organism: Mus musculus.

- Mapkap1 interacts with Mlst8 (physical association). coimmunoprecipitation, heart, PMID 18851840; affinity chromatography technology, PMID 18851840
- Mapkap1 interacts with Mtor (physical association). coimmunoprecipitation, heart, PMID 18851840; coimmunoprecipitation, embryonic fibroblast cell line, PMID 18566586; coimmunoprecipitation, epithelial cell, teratocarcinoma cell line, PMID 18505677; affinity chromatography technology, PMID 18566586; affinity chromatography technology, PMID 18851840
- Rictor interacts with Mapkap1 (physical association). coimmunoprecipitation, embryonic fibroblast cell line, PMID 18925875; coimmunoprecipitation, endothelial cell, heart, PMID 18851840; coimmunoprecipitation, embryonic fibroblast cell line, PMID 18566586; coimmunoprecipitation, epithelial cell, teratocarcinoma cell line, PMID 18505677; affinity chromatography technology, PMID 18566586; affinity chromatography technology, PMID 18851840; anti bait coimmunoprecipitation, PMID 22307628
- Tsc2 interacts with Mapkap1 (physical association). anti tag coimmunoprecipitation, embryonic fibroblast cell line, PMID 18411301